FOXL2 (Homo sapiens): relations recorded in PhosphoSitePlus

FOXL2 has its phosphorylation controlled by GSK3B [PMID 18452278, 21712546, 21983960, 22022399, 23186163, 23312004 and 3 more].